YME2 (SGD:S000004917)
Organism: Saccharomyces cerevisiae S288C
Type: Gene Ontology causal activity model

Annotated activities:
- YME2 acts in mitochondrion organization [PMID 8514129]
- YME2 has no recorded molecular function [GO_REF:0000015]
Other statements:
- YME2 (located in mitochondrial inner membrane) [PMID 8649384]
- YME2 (located in mitochondrion) [PMID 16823961]